imidazolidinyl urea
Mus musculus, Comparative Toxicogenomics Database, MeSH C006048

Imidazolidinyl urea results in increased expression of protein:
- Cxcl2, Il1a (PMID 23178550)

Imidazolidinyl urea results in increased secretion of protein:
- Il2, Il6 (PMID 22245253)
